One subsystem of OptFlux repository model iMH805_775, a genome-scale metabolic model of Saccharomyces cerevisiae: 12 reactions.

1. 2-hydroxybutyrate cotransport with proton
   2-Hydroxybutyrate [extracellular] + H+ [extracellular] <-> 2-Hydroxybutyrate [cytoplasm] + H+ [cytoplasm]

2. 2-Hydroxybutyrate:NAD+ oxidoreductase
   2-Hydroxybutyrate + NAD+ <-> 2-Oxobutanoate + H+ + NADH  (cytoplasm)

3. sulfate adenylyltransferase, EC 2.7.7.4
   ATP + H+ + Sulfate <-> Adenosine 5'-phosphosulfate + Diphosphate  (cytoplasm)
   Evidence: PMID 197388

4. adenylyl-sulfate kinase, EC 2.7.1.25
   Adenosine 5'-phosphosulfate + ATP <-> ADP + H+ + 3'-Phosphoadenylyl sulfate  (cytoplasm)
   Evidence: PMID 1654509

5. phosphoadenylyl-sulfate reductase (thioredoxin), EC 1.8.4.8
   3'-Phosphoadenylyl sulfate + Reduced thioredoxin <-> 2 H+ + Adenosine 3',5'-bisphosphate + Sulfite + Oxidized thioredoxin  (cytoplasm)
   Evidence: PMID 2203779

6. 3',5'-bisphosphate nucleotidase, EC 3.1.3.7
   H2O + Adenosine 3',5'-bisphosphate <-> AMP + Phosphate  (cytoplasm)
   Evidence: PMID 7809627

7. phosphoadenylyl-sulfate reductase (thioredoxin), EC 1.8.4.8
   3'-Phosphoadenylyl sulfate + Reduced thioredoxin <-> 2 H+ + Adenosine 3',5'-bisphosphate + Sulfite + Oxidized thioredoxin  (cytoplasm)
   Evidence: PMID 2203779

8. sulfite reductase (NADPH2), EC 1.8.1.2
   3 H2O + Hydrogen sulfide + 3 NADP+ <-> 5 H+ + 3 NADPH + Sulfite  (cytoplasm)
   Evidence: PMID 9003798

9. sulfite reductase (NADPH2), EC 1.8.1.2
   3 H2O + Hydrogen sulfide + 3 NADP+ <-> 5 H+ + 3 NADPH + Sulfite  (cytoplasm)
   Evidence: PMID 9003798

10. sulfate adenylyltransferase (ADP), EC 2.7.7.53
   ADP + H+ + Sulfate <-> Adenosine 5'-phosphosulfate + Phosphate  (cytoplasm)
   Evidence: PMID 2556364

11. serine O-acetyltransferase
   Acetyl-CoA + L-Serine <-> O-Acetyl-L-serine + CoA  (cytoplasm)
   Evidence: PMID 8335636

12. cysteine synthase, EC 2.5.1.47
   O-Acetyl-L-serine + Hydrogen sulfide <-> Acetate + L-Cysteine + H+  (cytoplasm)
   Evidence: PMID 10592175

Subsystem: Cysteine Metabolism